BioModels BIOMD0000000306: Tyson2003_Activator_Inhibitor

Organism: cellular organisms
Publication: PMID 12648679
Annotated as: GO:0051098

This is an SBML implementation the model of the activator inhibitor oscillator (figure 2b) described in the article:
Sniffers, buzzers, toggles and blinkers: dynamics of regulatory and signaling pathways in the cell.
Tyson JJ, Chen KC, Novak B. Curr Opin Cell Biol. 2003 Apr;15(2):221-31. PubmedID:12648679; DOI:10.1016/S0955-0674(03)00017-6;
Abstract:
The physiological responses of cells to external and internal stimuli are governed by genes and proteins interacting in complex networks whose dynamical properties are impossible to understand by intuitive reasoning alone. Recent advances by theoretical biologists have demonstrated that molecular regulatory networks can be accurately modeled in mathematical terms. These models shed light on the design principles of biological control systems and make predictions that have been verified experimentally.
Originally created by libAntimony v1.4 (using libSBML 3.4.1)

Compartments: env (size 1) GO:0005623

Species
- R: initial 0
- X: initial 0
- S: initial 0; fixed
- E: fixed; CHEBI:36080
- Ep: fixed; KEGG C00562

Reactions
1. r0 (biochemical reaction): (nothing) => R
   modifier: Ep (raises the rate)
   rate = env * k0 * Ep
   GO:0009058
2. r1 (biochemical reaction): (nothing) => R
   essential activator: S
   rate = env * k1 * S
   GO:0009058
3. r2 (degradation): R => (nothing)
   rate = env * k2 * R
   GO:0009056
4. r2_prime (degradation): R => (nothing)
   essential activator: X
   rate = env * k2_prime * R * X
   GO:0009056
5. r3 (phosphorylation): E => Ep
   essential activator: R
   rate = env * k3 * R * E / (Km3 + E)
   GO:0006468
6. r4 (dephosphorylation): Ep => E
   rate = env * k4 * Ep / (Km4 + Ep)
   GO:0006470
7. r5 (biochemical reaction): (nothing) => X
   essential activator: R
   rate = env * k5 * R
   GO:0009058
8. r6 (degradation): X => (nothing)
   rate = env * k6 * X
   GO:0009056

Rules and equations
- Km3 = J3 * Et
- Km4 = J4 * Et
- E = Et - Ep
- Ep = goldbeter_koshland(k3 * R, k4, J3, J4) * Et

Functions
- goldbeter_koshland(v1, v2, J1, J2) = 2 * v1 * J2 / (v2 - v1 + J1 * v2 + J2 * v1 + ((v2 - v1 + J1 * v2 + J2 * v1)^2 - 4 * (v2 - v1) * v1 * J2)^(1 / 2))

Parameters
k0 = 4 per s; k1 = 1 per s; k2 = 1 per s; k2_prime = 1 per M per s; k3 = 1 per s; J3 = 0.3; k4 = 1 M per s; J4 = 0.3; k5 = 0.1 per s; k6 = 0.075 per s; Et = 1 M